Organism: Campylobacter jejuni subsp. doylei (strain ATCC BAA-1458 / RM4099 / 269.97)

Sub-pathway: L-isoleucine from 2-oxobutanoate
Step 2 of 4: Ketol-acid reductoisomerase (NADP(+)), gene ilvC (JJD26997_1367), UniProt A7H4H9, EC 1.1.1.86
  (2R)-2,3-dihydroxy-3-methylbutanoate + NADP(+) = (2S)-2-acetolactate + NADPH + H(+) [RHEA:22068]
  (2R,3R)-2,3-dihydroxy-3-methylpentanoate + NADP(+) = (S)-2-ethyl-2-hydroxy-3-oxobutanoate + NADPH + H(+) [RHEA:13493]
  Cofactors: Mg(2+)
  Evidence for the pathway: by sequence model
Step 3 of 4: Dihydroxy-acid dehydratase, gene ilvD (JJD26997_0013), UniProt A7H1A6, EC 4.2.1.9
  (2R)-2,3-dihydroxy-3-methylbutanoate => 3-methyl-2-oxobutanoate + H2O [RHEA:24809]
  (2R,3R)-2,3-dihydroxy-3-methylpentanoate => (S)-3-methyl-2-oxopentanoate + H2O [RHEA:27694]
  Cofactors: [2Fe-2S] cluster, Mg(2+)
  Function: Functions in the biosynthesis of branched-chain amino acids. Catalyzes the dehydration of (2R,3R)-2,3-dihydroxy-3-methylpentanoate (2,3-dihydroxy-3-methylvalerate) into 2-oxo-3-methylpentanoate (2-oxo-3-methylvalerate) and of (2R)-2,3-dihydroxy-3-methylbutanoate (2,3-dihydroxyisovalerate) into 2-oxo-3-methylbutanoate (2-oxoisovalerate), the penultimate precursor to L-isoleucine and L-valine, respectively.
  Evidence for the pathway: by sequence model

Pathway: L-isoleucine biosynthesis (amino-acid biosynthesis) in Campylobacter jejuni subsp. doylei (strain ATCC BAA-1458 / RM4099 / 269.97).
